Curated chemical-gene interactions, Comparative Toxicogenomics Database
Organism: Canis lupus familiaris

Effects on cell and tissue processes:
- the compound results in decreased regulation of heart rate, in Cardiovascular System (PMID 39714)

Compound: Dextromoramide (MeSH D003916)
